Candidate Homo sapiens genes, from OCR of the figure and alias matching: LBP, CD80, CD86, TLR4, NLRP3

Caption: LBP could regulate immune function through TLR and NF-κB related pathway. LBP could modulate dendritic cells via the TLR4/ERK/Blimp1 signaling pathway. Additionally, LBP could suppress NF-κB activity through the activation of PPARγ and the Nrf2/HO-1 pathway, thereby reducing the levels of pro-inflammatory cytokines and inflammasomes
Paper: Regulatory effects of Lycium Barbarum polysaccharides on immune function and their application prospects. Dan Li, et al. Front Immunol. 2025;16(NA). PMC12491051, F2
Pathway figure: LBP could regulate immune function through TLR and NFKB related pathway
